Organism: Mus musculus

Receptors in cell-cell communication lists:
1. Fcgr2b: listed by ConnectomeDB2025; PMID 38902261

Ligand: Fgl2
Protein name: Fibroleukin